MDM2: pathway-derived functional interactions
Reactome functional interaction network. Organism: Homo sapiens.

- MDM2 acts on [activation, predicted] RB1.
- MDM2 acts on [activation] NEDD8.
- MDM2 acts on [catalysis, inhibition, same complex, shared input] MDM4.
- MDM2 acts on [catalysis] DYRK2, JMY, SUMO2, SUMO3.
- MDM2 acts on and is acted on by [activation, catalysis, same complex, shared input] TP63.
- MDM2 acts on and is acted on by [activation, catalysis, shared input] UBE2I.
- MDM2 acts on and is inhibited (-) by [activation, inhibition] HSPA1B.
- MDM2 inhibits (-) and is acted on by [activation, inhibition, same complex, shared input] KAT5.
- MDM2 inhibits (-) and is acted on by [activation, inhibition] AR.
- MDM2 is acted on by [activation, catalysis] AKT1, ATR, CCNA2, CDK2, NUP153, NUP210, PIAS1, PIAS2, RANBP2.
- MDM2 is acted on by [activation, same complex, shared input] CCNG1, DAXX, SUMO1, USP7.
- MDM2 is acted on by [activation] ABL1, ATRIP, CDK4, ERBB4, HUS1, KAT2B, NPM1, PIK3CA, PIK3CB, PIK3R1, PIK3R2, PP7052, PPM1D, PPP2CA, PTPA, RAD1, RAD17, RAD9A, RANGAP1, RFC2, RFC3, RFC4, RFC5, RPA1, RPA2, TOPBP1.
- MDM2 is acted on by [catalysis, same complex, shared input] TP73.
- MDM2 is acted on by [catalysis] AAAS, AKT2, AKT3, CAMK2A, CAMK2B, CAMK2D, CAMK2G, CCNE1, CDK1, CHEK2, NDC1, NUP107, NUP133, NUP155, NUP160, NUP188, NUP205, NUP214, NUP35, NUP37, NUP42, NUP43, NUP50, NUP54, NUP58, NUP62, NUP85, NUP88, NUP93, NUP98, PML, POM121, POM121C, RAE1, SEC13, SEH1L, SGK1, TPR, TRIM27.
- MDM2 is acted on by [expression control, same complex, shared input] EP300.
- MDM2 is acted on by [expression control] FOXA1, FOXA2.
- MDM2 is functionally linked, without direction, to [activation, catalysis, inhibition, same complex, shared input] TP53.
- MDM2 is functionally linked, without direction, to [activation, catalysis, inhibition] ATM.
- MDM2 is functionally linked, without direction, to [activation, inhibition, same complex, same reaction, shared input] CDKN2A.
- MDM2 is functionally linked, without direction, to [activation, inhibition, same complex, shared input] UBE2D1.
- MDM2 is functionally linked, without direction, to [catalysis, inhibition, shared input] RPS27A, UBA52, UBB, UBC.
- MDM2 is functionally linked, without direction, to [same complex, shared input] CDKN2D, CREBBP, PPP2R5C, RPL11, RPL23, RPL5, RUNX3, USP2, YY1.
- MDM2 is functionally linked, without direction, to [same complex] CACNG2, CACNG3, CACNG4, CACNG8, DLG4, TRIM28.
- MDM2 is functionally linked, without direction, to [same reaction] HDAC1, MAPK3, TREX2.
- MDM2 is functionally linked, without direction, to [shared input] AKAP5, DLG1, EPB41L1, GRIA1, GRIA3, GRIA4, MYO6.
- MDM2 is inhibited by (-) [inhibition] PHF20, RASSF1.